SVL3 (SGD:S000005953)
Organism: Saccharomyces cerevisiae S288C
Type: Gene Ontology causal activity model

Annotated activities:
- SVL3 acts in endocytosis [PMID 9751732]
- SVL3 has no recorded molecular function [GO_REF:0000015]
Other statements:
- SVL3 (located in cell periphery) [PMID 26928762]
- SVL3 (located in cellular bud neck) [PMID 22842922]
- SVL3 (located in cellular bud tip) [PMID 22842922]
- SVL3 (located in cellular bud) [PMID 26928762]
- SVL3 (located in cytoplasm) [PMID 14562095]